Transcription factor: Kcnip3 (Kv channel interacting protein 3, calsenilin)
Species: Mus musculus
Database: TRRUST v2
Content: regulatory links found by sentence-based text mining and checked by hand

Repressed targets (4):
- Tnfaip3 (tumor necrosis factor, alpha-induced protein 3): PMID 24487321
- Grin1 (glutamate receptor, ionotropic, NMDA1 (zeta 1)): PMID 20519532
- Slc8a3 (solute carrier family 8 (sodium/calcium exchanger), member 3): PMID 16306395
- Cacna1c (calcium channel, voltage-dependent, L type, alpha 1C subunit): PMID 21486818

Targets, direction not stated (4):
- Pdyn (prodynorphin): PMID 15746104
- Fos (Fos proto-oncogene, AP-1 transcription factor subunit): PMID 15746104
- Hrk (harakiri, BCL2 interacting protein (contains only BH3 domain)): PMID 11331593
- Ndor1 (NADPH dependent diflavin oxidoreductase 1): PMID 20519532
